A KEGG reference pathway (all organisms)

Interactions and regulation:
- L-Glutamate activates GRM1 and GRIA1/GRIA2/GRIA3.
- GRM1 activates GNAQ.
- GNAQ activates PLCB.
- PLCB activates Diacylglycerol and D-myo-Inositol 1,4,5-trisphosphate.
- D-myo-Inositol 1,4,5-trisphosphate activates ITPR1/ITPR2/ITPR3.
- Diacylglycerol activates PRKCA/PRKCB/PRKCG.
- PRKCA/PRKCB/PRKCG has lost its interaction with TRPC3.
- Calcium cation activates RYR1.
- ATXN2/ATXN3 activates ITPR1/ITPR2/ITPR3.
- PDYN activates GRIN1 group (GRIN1, GRIN2A, GRIN2B, GRIN2C, GRIN2D, GRIN3A, GRIN3B).
- OMA1 activates OPA1.
- PRKCA/PRKCB/PRKCG inhibits TRPC3.
- SPTBN2 inhibits GRM1.
- ATXN3 indirectly inhibits the complex of PSMA6 group (PSMA6, PSMA2, PSMA4, PSMA7, PSMA5, PSMA1, PSMA3, PSMB6, PSMB7, PSMB3, PSMB2, PSMB5, PSMB1, PSMB4) + PSMC2 group (PSMC2, PSMC1, PSMC4, PSMC6, PSMC3, PSMC5, PSMD2, PSMD1, PSMD3, PSMD9, PSMD12, PSMD11, PSMD6, PSMD7, PSMD13, PSMD4, PSMD14, PSMD8, RPN13, SHFM1).
- The complex of ERN1 + TRAF2 activates MAP3K5.
- MAP3K5 activates JNK.
- ATXN1 inhibits TIP60.
- The complex of TIP60 + NR1F1 has lost its interaction with ITPR1, ATP2A, TRPC3, SLC1A6 and GRM1.
- AMBRA1 activates BECN by phosphorylation.
- ATXN3 has lost its interaction with BECN.
- PUM has lost its interaction with ATXN1.
- MTOR inhibits ULK1/ULK2 by phosphorylation.
- PIK3C3 activates 1-Phosphatidyl-1D-myo-inositol 3-phosphate.
- 1-Phosphatidyl-1D-myo-inositol 3-phosphate activates WIPI1_2.
- ATG2 binds WIPI1_2.
- TBP has lost its interaction with XBP1 and MYOD1.
- TBP inhibits RBPSUH, SP1, TFIIB and NFYA.
- RELN activates VLDLR.
- VLDLR binds DAB1.
- DAB1 activates PIK3CA_B_D/PIK3R1_2_3.
- PIK3CA_B_D/PIK3R1_2_3 activates AKT.

Orthologs on the map:
- phosphatidylinositol 3-kinase (PIK3C3, VPS34, K00914) [EC 2.7.1.137]: human PIK3C3; budding yeast VPS34
- phosphatidylinositol-4,5-bisphosphate 3-kinase catalytic subunit alpha/beta/delta (PIK3CA_B_D, K00922) [EC 2.7.1.153]: human PIK3CA, PIK3CB, PIK3CD, PIK3CG
- phosphoinositide-3-kinase regulatory subunit alpha/beta/delta (PIK3R1_2_3, K02649): human P3R3URF-PIK3R3, PIK3R5, PIK3R1, PIK3R2, PIK3R3
- classical protein kinase C alpha type (PRKCA, K02677) [EC 2.7.11.13]: human PRKCA, PRKCB, PRKCG; budding yeast PKC1
- 20S proteasome subunit alpha 6 (PSMA1, K02725) [EC 3.4.25.1]: human PSMA1; budding yeast PRE5
- 20S proteasome subunit alpha 2 (PSMA2, K02726) [EC 3.4.25.1]: human PSMA2; budding yeast PRE8
- 20S proteasome subunit alpha 7 (PSMA3, K02727) [EC 3.4.25.1]: human PSMA3; budding yeast PRE10
- 20S proteasome subunit alpha 3 (PSMA4, K02728) [EC 3.4.25.1]: human PSMA4; budding yeast PRE9
- 20S proteasome subunit alpha 5 (PSMA5, K02729) [EC 3.4.25.1]: human PSMA5; budding yeast PUP2
- 20S proteasome subunit alpha 1 (PSMA6, K02730) [EC 3.4.25.1]: human PSMA6; budding yeast SCL1
- 20S proteasome subunit alpha 4 (PSMA7, K02731) [EC 3.4.25.1]: human PSMA8, PSMA7; budding yeast PRE6
- 20S proteasome subunit beta 6 (PSMB1, K02732) [EC 3.4.25.1]: human PSMB1; budding yeast PRE7
- 20S proteasome subunit beta 4 (PSMB2, K02734) [EC 3.4.25.1]: human PSMB2; budding yeast PRE1
- 20S proteasome subunit beta 3 (PSMB3, K02735) [EC 3.4.25.1]: human PSMB3; budding yeast PUP3
- 20S proteasome subunit beta 7 (PSMB4, K02736) [EC 3.4.25.1]: human PSMB4; budding yeast PRE4
- 20S proteasome subunit beta 5 (PSMB5, K02737) [EC 3.4.25.1]: human PSMB5; budding yeast PRE2
- 20S proteasome subunit beta 1 (PSMB6, K02738) [EC 3.4.25.1]: human PSMB6; budding yeast PRE3
- 20S proteasome subunit beta 2 (PSMB7, K02739) [EC 3.4.25.1]: human PSMB7; budding yeast PUP1
- 26S proteasome regulatory subunit N1 (PSMD2, RPN1, K03028): human PSMD2; budding yeast RPN1
- 26S proteasome regulatory subunit N10 (PSMD4, RPN10, K03029): human PSMD4; budding yeast RPN10
- 26S proteasome regulatory subunit N11 (PSMD14, RPN11, K03030): human PSMD14; budding yeast RPN11
- 26S proteasome regulatory subunit N12 (PSMD8, RPN12, K03031): human PSMD8; budding yeast RPN12
- 26S proteasome regulatory subunit N2 (PSMD1, RPN2, K03032): human PSMD1; budding yeast RPN2
- 26S proteasome regulatory subunit N3 (PSMD3, RPN3, K03033): human PSMD3; budding yeast RPN3
- 26S proteasome regulatory subunit N5 (PSMD12, RPN5, K03035): human PSMD12; budding yeast RPN5
- 26S proteasome regulatory subunit N6 (PSMD11, RPN6, K03036): human PSMD11; budding yeast RPN6
- 26S proteasome regulatory subunit N7 (PSMD6, RPN7, K03037): human PSMD6; budding yeast RPN7
- 26S proteasome regulatory subunit N8 (PSMD7, RPN8, K03038): human PSMD7; budding yeast RPN8
- 26S proteasome regulatory subunit N9 (PSMD13, RPN9, K03039): human PSMD13; budding yeast RPN9
- 26S proteasome regulatory subunit T1 (PSMC2, RPT1, K03061): human PSMC2; budding yeast RPT1
- 26S proteasome regulatory subunit T2 (PSMC1, RPT2, K03062): human PSMC1; budding yeast RPT2
- 26S proteasome regulatory subunit T3 (PSMC4, RPT3, K03063): human PSMC4; budding yeast RPT3
- 26S proteasome regulatory subunit T4 (PSMC6, RPT4, K03064): human PSMC6; budding yeast RPT4
- 26S proteasome regulatory subunit T5 (PSMC3, RPT5, K03065): human PSMC3; budding yeast RPT5
- 26S proteasome regulatory subunit T6 (PSMC5, RPT6, K03066): human PSMC5; budding yeast RPT6
- transcription initiation factor TFIID TATA-box-binding protein (TBP, tbp, K03120): human TBPL2, TBP, TBPL1; budding yeast SPT15
- transcription initiation factor TFIIB (TFIIB, GTF2B, K03124): human GTF2B; budding yeast SUA7
- TNF receptor-associated factor 2 (TRAF2, K03173) [EC 2.3.2.27]: human TRAF2
- voltage-dependent calcium channel P/Q type alpha-1A (CACNA1A, CAV2.1, K04344): human CACNA1A
- mitogen-activated protein kinase kinase kinase 5 (MAP3K5, ASK1, K04426) [EC 2.7.11.25]: human MAP3K5
- mitogen-activated protein kinase 8/9/10 (c-Jun N-terminal kinase) (JNK, K04440) [EC 2.7.11.24]: human MAPK8, MAPK9, MAPK10
- RAC serine/threonine-protein kinase (AKT, K04456) [EC 2.7.11.1]: human AKT3, AKT1, AKT2
- metabotropic glutamate receptor 1 (GRM1, K04603): human GRM1
- guanine nucleotide-binding protein G(q) subunit alpha (GNAQ, K04634): human GNAQ
- transcription factor Sp1 (SP1, K04684): human SP1
- potassium voltage-gated channel Shaw-related subfamily C member 3 (KCNC3, KV3.3, K04889): human KCNC3
- potassium voltage-gated channel Shal-related subfamily D member 3 (KCND3, KV4.3, K04893): human KCND3
- inositol 1,4,5-triphosphate receptor type 1 (ITPR1, K04958): human ITPR1
- inositol 1,4,5-triphosphate receptor type 2 (ITPR2, K04959): human ITPR2
- inositol 1,4,5-triphosphate receptor type 3 (ITPR3, K04960): human ITPR3
- ryanodine receptor 1 (RYR1, K04961): human RYR1
- transient receptor potential cation channel subfamily C member 3 (TRPC3, K04966): human TRPC3
- glutamate receptor 1 (GRIA1, K05197): human GRIA1
- glutamate receptor 2 (GRIA2, K05198): human GRIA2
- glutamate receptor 3 (GRIA3, K05199): human GRIA3
- glutamate receptor ionotropic, NMDA 1 (GRIN1, K05208): human GRIN1
- glutamate receptor ionotropic, NMDA 2A (GRIN2A, K05209): human GRIN2A
- glutamate receptor ionotropic, NMDA 2B (GRIN2B, K05210): human GRIN2B
- glutamate receptor ionotropic, NMDA 2C (GRIN2C, K05211): human GRIN2C
- glutamate receptor ionotropic, NMDA 2D (GRIN2D, K05212): human GRIN2D
- glutamate receptor ionotropic, NMDA 3A (GRIN3A, K05213): human GRIN3A
- glutamate receptor ionotropic, NMDA 3B (GRIN3B, K05214): human GRIN3B
- solute carrier family 1 (high affinity glutamate/aspartate transporter), member 6 (SLC1A6, EAAT4, K05617): human SLC1A6
- P-type Ca2+ transporter type 2A (ATP2A, K05853) [EC 7.2.2.10]: human ATP2A1, ATP2A2, ATP2A3
- phosphatidylinositol phospholipase C, beta (PLCB, K05858) [EC 3.1.4.11]: human PLCB1, PLCB2, PLCB3, PLCB4
- voltage-dependent anion channel protein 1 (VDAC1, K05862): human VDAC1
- solute carrier family 25 (mitochondrial adenine nucleotide translocator), member 4/5/6/31 (SLC25A4S, ANT, K05863): human SLC25A4, SLC25A5, SLC25A6, SLC25A31; budding yeast PET9, AAC3, AAC1
- recombining binding protein suppressor of hairless (RBPSUH, RBPJK, K06053): human RBPJL, RBPJ
- reelin (RELN, K06249) [EC 3.4.21.-]: human RELN
- 26S proteasome regulatory subunit N13 (RPN13, K06691): human ADRM1; budding yeast RPN13
- 26S proteasome regulatory subunit N4 (PSMD9, RPN4, K06693): human PSMD9; budding yeast NAS2
- serine/threonine-protein kinase mTOR (MTOR, FRAP, K07203) [EC 2.7.11.1]: human MTOR; budding yeast TOR1, TOR2
- nuclear transcription factor Y, alpha (NFYA, HAP2, K08064): human NFYA; budding yeast HAP2
- serine/threonine-protein kinase ULK2 (ULK2, ATG1, K08269) [EC 2.7.11.1]: human ULK3, ULK1, ULK2; budding yeast ATG1
- autophagy-related protein 13 (ATG13, K08331): human ATG13; budding yeast ATG13
- phosphoinositide-3-kinase, regulatory subunit 4 (PIK3R4, VPS15, K08333) [EC 2.7.11.1]: human PIK3R4; budding yeast VPS15
- beclin (BECN, VPS30, K08334): human BECN2, BECN1; budding yeast VPS30
- RAR-related orphan receptor alpha (NR1F1, RORA, K08532): human RORA
- cytochrome c (CYC, K08738): human CYCS; budding yeast CYC7, CYC1
- serine/threonine-protein kinase/endoribonuclease IRE1 (ERN1, K08852) [EC 2.7.11.1, 3.1.26.-]: human ERN1; budding yeast IRE1
- AFG3 family protein (AFG3, K08956) [EC 3.4.24.-]: human AFG3L2; budding yeast AFG3, YTA12
- X box-binding protein 1 (XBP1, K09027): human XBP1
- myogenic factor 3 (MYOD1, MYF3, K09064): human MYOD1
- peptidyl-prolyl isomerase F (cyclophilin D) (PPIF, K09565) [EC 5.2.1.8]: human PPIF
- 26 proteasome complex subunit DSS1 (SHFM1, DSS1, K10881): human SEM1; budding yeast SEM1
- histone acetyltransferase HTATIP (TIP60, KAT5, K11304) [EC 2.3.1.48]: human KAT5; budding yeast ESA1
- ataxin-3 (ATXN3, MJD, K11863) [EC 3.4.22.-]: human ATXN3, ATXN3L
- nucleolar protein 56 (NOP56, K14564): human NOP56; budding yeast NOP56
- voltage-dependent anion channel protein 2 (VDAC2, K15040): human VDAC2; budding yeast POR2, POR1
- voltage-dependent anion channel protein 3 (VDAC3, K15041): human VDAC3
- proenkephalin B (prodynorphin) (PDYN, PENKB, K15840): human PDYN
- optic atrophy protein 1 (OPA1, K17079) [EC 3.6.5.5]: human OPA1
- RB1-inducible coiled-coil protein 1 (RB1CC1, K17589): human RB1CC1
- twinkle mtDNA helicase (TWNK, PEO1, K17680) [EC 5.6.2.3]: human TWNK
- beclin 1-associated autophagy-related key regulator (ATG14L, ATG14, K17889): human ATG14
- autophagy-related protein 2 (ATG2, K17906): human ATG2A, ATG2B; budding yeast ATG2
- autophagy-related protein 18 (WIPI1_2, ATG18, K17908): human WIPI2, WIPI1; budding yeast ATG18, ATG21
- pumilio RNA-binding family (PUM, K17943): human PUM2, PUM1
- activating molecule in BECN1-regulated autophagy protein 1 (AMBRA1, K17985): human AMBRA1
- ataxin-10 (ATXN10, K19323): human ATXN10; budding yeast CTR86
- protein BEAN1 (BEAN1, K19324): human BEAN1
- classical protein kinase C beta type (PRKCB, K19662) [EC 2.7.11.13]: human PRKCB
- classical protein kinase C gamma type (PRKCG, K19663) [EC 2.7.11.13]: human PRKCG
- autophagy-related protein 101 (ATG101, K19730): human ATG101
- very low-density lipoprotein receptor (VLDLR, K20053): human VLDLR
- disabled homolog 1 (DAB1, K20054): human DAB1
- capicua transcriptional repressor (CIC, K20225): human CIC
- calcium uniporter protein, mitochondrial (MCU, K20858): human MCU
- nuclear receptor-binding factor 2 (NRBF2, K21246): human NRBF2
- serine/threonine-protein kinase ULK1 (ULK1, K21357) [EC 2.7.11.1]: human ULK1
- metalloendopeptidase OMA1, mitochondrial (OMA1, K23010) [EC 3.4.24.-]: human OMA1; budding yeast OMA1
- ataxin-1 (ATXN1, K23616): human ATXN1L, ATXN1
- ataxin-2 (ATXN2, K23625): human ATXN2L, ATXN2
- fibroblast growth factor 14 (FGF14, FHF4, K23920): human FGF14
- spectrin beta, non-erythrocytic 2 (SPTBN2, K23932): human SPTBN2
- ATXN8 opposite strand lncRNA (ATXN8OS, K23933): human ATXN8OS

Compounds:
- L-Glutamate (C00025)
- Calcium cation (C00076)
- Diacylglycerol (C00165)
- Potassium cation (C00238)
- D-myo-Inositol 1,4,5-trisphosphate (C01245)
- Sodium cation (C01330)
- 1-Phosphatidyl-1D-myo-inositol 3-phosphate (C04549)

This pathway is Spinocerebellar ataxia.
KEGG reference pathway map05017
Class: Human Diseases > Neurodegenerative disease

The autosomal dominant spinocerebellar ataxias (SCAs) are a group of progressive neurodegenerative diseases characterised by loss of balance and motor coordination due to the primary dysfunction of the cerebellum. Compelling evidence points to major aetiological roles for transcriptional dysregulation, protein aggregation and clearance, autophagy, the ubiquitin-proteasome system, alterations of calcium homeostasis, mitochondria defects, toxic RNA gain-of-function mechanisms and eventual cell death with apoptotic features of neurons during SCA disease progression.

Network elements (human):
- Mutation-activated GRM1 to mGluR1-TRPC3 signaling pathway (N00954)
- Mutation-inactivated PRKCG to mGluR1-TRPC3 signaling pathway (N00955)
- Mutation-activated PRKCG to mGluR1-TRPC3 signaling pathway (N00956)
- Mutation-caused abberant ATXN2/3 to mGluR5-Ca2+ -apoptotic pathway (N00957)
- Mutation-activated ITPR1 to mGluR1-TRPC3 signaling pathway (N00958)
- ITPR1-reduced expression to mGluR1-TRPC3 signaling pathway (N00959)
- Mutation-caused aberrant SPTBN2 to mGluR1-TRPC3 signaling pathway (N00960)
- Mutation-activated TRPC3 to mGluR1-TRPC3 signaling pathway (N00961)
- Mutation-inactivated ATXN3 to autophagy-vesicle nucleation (N00962)
- DAB1-overexpression to RELN-VLDLR-PI3K signaling pathway (N00964)
- Mutation-caused aberrant ATXN1 to RORA-mediated transcription (N00966)
- Mutation-activated CACNA1A to VGCC-Ca2+ -apoptotic pathway (N00968)
- Mutation-inactivated CACNA1A to VGCC-Ca2- -apoptotic pathway (N00969)
- Mutation-caused aberrant PDYN to transport of calcium (N00971)
- Mutation-inactivated KCNC3 to transport of potassium (N00973)
- Mutation-inactivated KCND3 to transport of potassium (N00975)

Diseases:
- Spinocerebellar ataxia (SCA) (H00063)

Related pathways:
- Proteasome (map03050)
- Calcium signaling pathway (map04020)
- Autophagy - animal (map04140)
- Protein processing in endoplasmic reticulum (map04141)
- Apoptosis (map04210)
- Glutamatergic synapse (map04724)
- Long-term depression (map04730)

References:
- Matilla-Duenas A et al. Cellular and molecular pathways triggering neurodegeneration in the spinocerebellar ataxias. Cerebellum 9:148-66 (2010) doi:10.1007/s12311-009-0144-2
- Duenas AM et al. Molecular pathogenesis of spinocerebellar ataxias. Brain 129:1357-70 (2006) doi:10.1093/brain/awl081
- Mark MD et al. Keeping Our Calcium in Balance to Maintain Our Balance. Biochem Biophys Res Commun 483:1040-1050 (2017) doi:10.1016/j.bbrc.2016.07.020
- Egorova PA and Bezprozvanny IB. Inositol 1,4,5-trisphosphate receptors and neurodegenerative disorders. FEBS J 285:3547-3565 (2018) doi:10.1111/febs.14366
- Shimobayashi E and Kapfhammer JP. Calcium Signaling, PKC Gamma, IP3R1 and CAR8 Link Spinocerebellar Ataxias and Purkinje Cell Dendritic Development. Curr Neuropharmacol 16:151-159 (2018) doi:10.2174/1570159X15666170529104000
- Kasumu A and Bezprozvanny I. Deranged calcium signaling in Purkinje cells and pathogenesis in spinocerebellar ataxia 2 (SCA2) and other ataxias. Cerebellum 11:630-9 (2012) doi:10.1007/s12311-010-0182-9
- Egorova P et al. Disturbed calcium signaling in spinocerebellar ataxias and Alzheimer's disease. Semin Cell Dev Biol 40:127-33 (2015) doi:10.1016/j.semcdb.2015.03.010
- Hisatsune C et al. Ca(2+) signaling and spinocerebellar ataxia. Biochim Biophys Acta Mol Cell Res 1865:1733-1744 (2018) doi:10.1016/j.bbamcr.2018.05.009
- Takada SH et al. Determining the Roles of Inositol Trisphosphate Receptors in Neurodegeneration: Interdisciplinary Perspectives on a Complex Topic. Mol Neurobiol 54:6870-6884 (2017) doi:10.1007/s12035-016-0205-8
- Brown SA and Loew LM. Integration of modeling with experimental and clinical findings synthesizes and refines the central role of inositol 1,4,5-trisphosphate receptor 1 in spinocerebellar ataxia. Front Neurosci 8:453 (2014) doi:10.3389/fnins.2014.00453
- Inoue T. Dynamics of calcium and its roles in the dendrite of the cerebellar Purkinje cell. Keio J Med 52:244-9 (2003) doi:10.2302/kjm.52.244
- Adachi N et al. Enzymological analysis of mutant protein kinase Cgamma causing spinocerebellar ataxia type 14 and dysfunction in Ca2+ homeostasis. J Biol Chem 283:19854-63 (2008) doi:10.1074/jbc.M801492200
- Smeets CJ et al. Elevated mutant dynorphin A causes Purkinje cell loss and motor dysfunction in spinocerebellar ataxia type 23. Brain 138:2537-52 (2015) doi:10.1093/brain/awv195
- Tulli S et al. Pathogenic variants in the AFG3L2 proteolytic domain cause SCA28 through haploinsufficiency and proteostatic stress-driven OMA1 activation. J Med Genet 56:499-511 (2019) doi:10.1136/jmedgenet-2018-105766
- Mancini C et al. Mice harbouring a SCA28 patient mutation in AFG3L2 develop late-onset ataxia associated with enhanced mitochondrial proteotoxicity. Neurobiol Dis 124:14-28 (2019) doi:10.1016/j.nbd.2018.10.018
- Becker EBE. From Mice to Men: TRPC3 in Cerebellar Ataxia. Cerebellum 16:877-879 (2017) doi:10.1007/s12311-015-0663-y
- Hoxha E et al. Modulation, Plasticity and Pathophysiology of the Parallel Fiber-Purkinje Cell Synapse. Front Synaptic Neurosci 8:35 (2016) doi:10.3389/fnsyn.2016.00035
- Yan H et al. FGF14 regulates presynaptic Ca2+ channels and synaptic transmission. Cell Rep 4:66-75 (2013) doi:10.1016/j.celrep.2013.06.012
- Tada M et al. Roles of inositol 1,4,5-trisphosphate receptors in spinocerebellar ataxias. Neurochem Int 94:1-8 (2016) doi:10.1016/j.neuint.2016.01.007
- Pietrobon D. CaV2.1 channelopathies. Pflugers Arch 460:375-93 (2010) doi:10.1007/s00424-010-0802-8
- Matsuyama Z et al. Polyglutamine repeats of spinocerebellar ataxia 6 impair the cell-death-preventing effect of CaV2.1 Ca2+ channel--loss-of-function cellular model of SCA6. Neurobiol Dis 17:198-204 (2004) doi:10.1016/j.nbd.2004.07.013
- Nishitoh H et al. ASK1 is essential for endoplasmic reticulum stress-induced neuronal cell death triggered by expanded polyglutamine repeats. Genes Dev 16:1345-55 (2002) doi:10.1101/gad.992302
- Evers MM et al. Ataxin-3 protein and RNA toxicity in spinocerebellar ataxia type 3: current insights and emerging therapeutic strategies. Mol Neurobiol 49:1513-31 (2014) doi:10.1007/s12035-013-8596-2
- Ashkenazi A et al. Polyglutamine tracts regulate autophagy. Autophagy 13:1613-1614 (2017) doi:10.1080/15548627.2017.1336278
- Chen RH et al. Ubiquitin-mediated regulation of autophagy. J Biomed Sci 26:80 (2019) doi:10.1186/s12929-019-0569-y
- Serra HG et al. RORalpha-mediated Purkinje cell development determines disease severity in adult SCA1 mice. Cell 127:697-708 (2006) doi:10.1016/j.cell.2006.09.036
- Rousseaux MWC et al. ATXN1-CIC Complex Is the Primary Driver of Cerebellar Pathology in Spinocerebellar Ataxia Type 1 through a Gain-of-Function Mechanism. Neuron 97:1235-1243.e5 (2018) doi:10.1016/j.neuron.2018.02.013
- Jimenez G et al. The Capicua repressor--a general sensor of RTK signaling in development and disease. J Cell Sci 125:1383-91 (2012) doi:10.1242/jcs.092965
- Gennarino VA et al. A Mild PUM1 Mutation Is Associated with Adult-Onset Ataxia, whereas Haploinsufficiency Causes Developmental Delay and Seizures. Cell 172:924-936.e11 (2018) doi:10.1016/j.cell.2018.02.006
- Irie T et al. Kv3.3 channels harbouring a mutation of spinocerebellar ataxia type 13 alter excitability and induce cell death in cultured cerebellar Purkinje cells. J Physiol 592:229-47 (2014) doi:10.1113/jphysiol.2013.264309
- Bushart DD et al. Precision medicine in spinocerebellar ataxias: treatment based on common mechanisms of disease. Ann Transl Med 4:25 (2016) doi:10.3978/j.issn.2305-5839.2016.01.06
- Hsiao CT et al. Novel SCA19/22-associated KCND3 mutations disrupt human KV 4.3 protein biosynthesis and channel gating. Hum Mutat 40:2088-2107 (2019) doi:10.1002/humu.23865
- Duarri A et al. Spinocerebellar ataxia type 19/22 mutations alter heterocomplex Kv4.3 channel function and gating in a dominant manner. Cell Mol Life Sci 72:3387-99 (2015) doi:10.1007/s00018-015-1894-2
- Matilla-Duenas A and Volpini V. Spinocerebellar Ataxia Type 37 GeneReviews (1993)
- Corral-Juan M et al. Clinical, genetic and neuropathological characterization of spinocerebellar ataxia type 37. Brain 141:1981-1997 (2018) doi:10.1093/brain/awy137
- Swinnen B et al. RNA toxicity in non-coding repeat expansion disorders. EMBO J e101112 (2019) doi:10.15252/embj.2018101112
- Ishikawa K and Nagai Y. Molecular Mechanisms and Future Therapeutics for Spinocerebellar Ataxia Type 31 (SCA31). Neurotherapeutics 16:1106-1114 (2019) doi:10.1007/s13311-019-00804-6
- Niimi Y et al. Abnormal RNA structures (RNA foci) containing a penta-nucleotide repeat (UGGAA)n in the Purkinje cell nucleus is associated with spinocerebellar ataxia type 31 pathogenesis. Neuropathology 33:600-11 (2013) doi:10.1111/neup.12032
- Kobayashi H et al. Expansion of intronic GGCCTG hexanucleotide repeat in NOP56 causes SCA36, a type of spinocerebellar ataxia accompanied by motor neuron involvement. Am J Hum Genet 89:121-30 (2011) doi:10.1016/j.ajhg.2011.05.015
- PubMed ids linked to this entry: 12050113, 14748477, 15474358, 16613893, 17110330, 18499672, 19890685, 20204399, 20480274, 21683323, 22526417, 23607545, 23831029, 24218544, 24293103, 25653583, 25772041, 25846864, 25854634, 26169942, 26827887, 26889478, 27392710, 27771899, 27857688, 28554312, 28722507, 29253316, 29474920, 29526553, 29777722, 29939198, 30389403, 30910913, 31145571, 31293010, 31630678, 31721251, 31755042
